SLC3A2 (solute carrier family 3 (activators of dibasic and neutral amino acid transport), member 2)
Signalling relations curated in SPIKE. Organism: Homo sapiens.

Upstream: MYC activates (+) SLC3A2 by transcription regulation. MYC putative target genes [Zeller 2006, PMID 17093053]
Interacts with: EGFR (Y2H) [PMID 17145710]; PHLDA3 (Y2H) [PMID 17145710, 17353931]; CD4 (IP) [PMID 16189514]; SLC7A11 (IP) [PMID 16189514]; NEK6 (Y2H) [PMID 17145710]; PTP4A3 (Y2H) [PMID 17145710, 17353931]; TSC22D1 (Y2H) [PMID 17145710, 17353931]; PHB2 (Y2H) [PMID 17145710]; BRF2 (Y2H) [PMID 17145710, 17353931]; ARF6 (Y2H) [PMID 17145710]; GSTK1 (Y2H) [PMID 17145710, 17353931]; SIL1 (IP) [PMID 17353931]; ITGB1 (IP) [PMID 16189514]